MNXR205553: reaction in the MetaNetX namespace

Reaction: mitoApo-ACP [side 1] = mitoApo-ACP [side 2]
Mass and charge balanced. Transport between compartments.

The same reaction in each source database:
- VMH HMR_5222: mitoApo-ACP [cytosol] => mitoApo-ACP [mitochondrion]
